Curated chemical-gene interactions, Comparative Toxicogenomics Database (part 3 of 8)
Organism: Rattus norvegicus

- [Dibutyl Phthalate co-treated with the compound co-treated with vinclozolin co-treated with prochloraz co-treated with procymidone co-treated with Linuron co-treated with epoxiconazole co-treated with Dichlorodiphenyl Dichloroethylene] results in decreased expression of ERBB4 mRNA (PMID 25607892)
- [Dibutyl Phthalate co-treated with the compound co-treated with vinclozolin co-treated with prochloraz co-treated with procymidone co-treated with Linuron co-treated with epoxiconazole co-treated with Dichlorodiphenyl Dichloroethylene] results in increased expression of ERBB4 mRNA (PMID 25607892)
- [diethyl phthalate co-treated with the compound co-treated with Dibutyl Phthalate co-treated with diisononyl phthalate co-treated with diisobutyl phthalate co-treated with butylbenzyl phthalate] results in decreased expression of ESPN mRNA (PMID 31199487)
- [bisphenol A co-treated with the compound co-treated with Diethylnitrosamine] results in increased expression of ESR1 mRNA (PMID 36608567)
- [bisphenol A co-treated with the compound co-treated with Diethylnitrosamine] results in increased expression of ESR1 protein (PMID 36608567)
- [bisphenol A co-treated with the compound] promotes the reaction [[Diethylnitrosamine co-treated with Methylnitrosourea co-treated with diisopropanolnitrosamine] results in increased expression of ESR1 mRNA] (PMID 34186418)
- [bisphenol A co-treated with the compound] promotes the reaction [[Diethylnitrosamine co-treated with Methylnitrosourea co-treated with diisopropanolnitrosamine] results in increased expression of ESR1 protein] (PMID 34186418)
- [bisphenol A co-treated with the compound] results in increased expression of ESR1 mRNA (PMID 34186418)
- [bisphenol A co-treated with the compound] results in increased expression of ESR1 protein (PMID 34186418)
- bisphenol A inhibits the reaction [the compound results in increased expression of ESR1 mRNA] (PMID 32681327)
- bisphenol A inhibits the reaction [the compound results in increased expression of ESR1 protein] (PMID 32681327)
- [the compound co-treated with Diethylnitrosamine co-treated with Methylnitrosourea co-treated with diisopropanolnitrosamine] results in increased expression of ESR1 mRNA (PMID 34186418)
- [the compound co-treated with Diethylnitrosamine co-treated with Methylnitrosourea co-treated with diisopropanolnitrosamine] results in increased expression of ESR1 protein (PMID 34186418)
- [the compound co-treated with Diethylnitrosamine] results in increased expression of ESR1 mRNA (PMID 36608567)
- [the compound co-treated with Diethylnitrosamine] results in increased expression of ESR1 protein (PMID 36608567)
- [the compound co-treated with Genistein] results in decreased expression of ESR1 mRNA (PMID 25031359)
- Acetylcysteine inhibits the reaction [the compound results in decreased expression of ESR2 mRNA] (PMID 31160972)
- [bisphenol A co-treated with the compound] promotes the reaction [Diethylnitrosamine results in increased expression of ESR2 mRNA] (PMID 36608567)
- [bisphenol A co-treated with the compound] promotes the reaction [Diethylnitrosamine results in increased expression of ESR2 protein] (PMID 36608567)
- bisphenol A promotes the reaction [[the compound co-treated with Diethylnitrosamine] results in increased expression of ESR2 protein] (PMID 36608567)
- [the compound co-treated with Diethylnitrosamine] results in increased expression of ESR2 mRNA (PMID 36608567)
- [the compound co-treated with Diethylnitrosamine] results in increased expression of ESR2 protein (PMID 36608567)
- [bisphenol A co-treated with the compound co-treated with Dibutyl Phthalate] affects the methylation of ESRRA promoter (PMID 23359474)
- [Dietary Fats co-treated with the compound] results in increased expression of FABP4 protein (PMID 31732953)
- [the compound co-treated with Dietary Fats] results in increased expression of FABP4 mRNA (PMID 31732953)
- [diethyl phthalate co-treated with the compound co-treated with Dibutyl Phthalate co-treated with diisononyl phthalate co-treated with diisobutyl phthalate co-treated with butylbenzyl phthalate] results in decreased expression of FABP5 mRNA (PMID 31199487)
- Hesperidin inhibits the reaction [the compound results in increased secretion of FABP9 protein] (PMID 32050098)
- [bisphenol A co-treated with the compound co-treated with Dibutyl Phthalate] affects the methylation of FAH promoter (PMID 23359474)
- [diethyl phthalate co-treated with the compound co-treated with Dibutyl Phthalate co-treated with diisononyl phthalate co-treated with diisobutyl phthalate co-treated with butylbenzyl phthalate] results in decreased expression of FAM163A mRNA (PMID 31199487)
- [Dietary Fats co-treated with the compound] results in decreased expression of FAS protein (PMID 31732953)
- Dietary Fats inhibits the reaction [the compound results in increased expression of FAS mRNA] (PMID 31262386)
- Dietary Fats inhibits the reaction [the compound results in increased expression of FAS protein] (PMID 31262386)
- [the compound co-treated with Dietary Fats] affects the expression of FAS mRNA (PMID 31732953)
- [the compound co-treated with Dietary Fats] results in increased expression of FAS protein (PMID 31732953)
- [the compound co-treated with Dietary Fats] results in increased expression of FASN mRNA (PMID 33166671)
- [the compound co-treated with Dietary Fats] results in increased expression of FASN protein (PMID 33166671)
- [diethyl phthalate co-treated with the compound co-treated with Dibutyl Phthalate co-treated with diisononyl phthalate co-treated with butylbenzyl phthalate] results in decreased expression of FASN mRNA (PMID 31240115)
- [bisphenol A co-treated with the compound co-treated with Dibutyl Phthalate] affects the methylation of FAT1 promoter (PMID 23359474)
- [bisphenol A co-treated with the compound co-treated with Dibutyl Phthalate] affects the methylation of FBXL8 promoter (PMID 23359474)
- [bisphenol A co-treated with the compound co-treated with Dibutyl Phthalate] affects the methylation of FBXO2 promoter (PMID 23359474)
- [the compound co-treated with Genistein] results in increased expression of FCGR1A mRNA (PMID 32533902)
- [bisphenol A co-treated with the compound co-treated with Dibutyl Phthalate] affects the methylation of FCGR2A promoter (PMID 23359474)
- [diethyl phthalate co-treated with the compound co-treated with Dibutyl Phthalate co-treated with diisononyl phthalate co-treated with diisobutyl phthalate co-treated with butylbenzyl phthalate] results in decreased expression of FEZ1 mRNA (PMID 31199487)
- [bisphenol A co-treated with the compound co-treated with Dibutyl Phthalate] affects the methylation of FGF15 promoter (PMID 23359474)
- [the compound co-treated with Genistein] results in increased expression of FIP1L1 mRNA (PMID 32533902)
- [diethyl phthalate co-treated with the compound co-treated with Dibutyl Phthalate co-treated with diisononyl phthalate co-treated with diisobutyl phthalate co-treated with butylbenzyl phthalate] results in decreased expression of FKBP1B mRNA (PMID 31199487)
- [Dibutyl Phthalate co-treated with the compound co-treated with vinclozolin co-treated with prochloraz co-treated with procymidone co-treated with Linuron co-treated with epoxiconazole co-treated with Dichlorodiphenyl Dichloroethylene] results in increased expression of FMR1 mRNA (PMID 25607892)
- MK 2206 inhibits the reaction [the compound results in increased expression of FN1 protein] (PMID 29669060)
- [Genistein co-treated with the compound] results in decreased expression of FOXA1 mRNA (PMID 36674726)
- [the compound co-treated with Genistein] results in decreased expression of FOXA3 mRNA (PMID 25031359)
- [Genistein co-treated with the compound] results in decreased expression of FOXA3 mRNA (PMID 36674726)
- [Genistein co-treated with the compound] results in decreased expression of FOXA3 protein (PMID 36674726)
- the compound results in increased expression of and results in decreased phosphorylation of FOXO1 protein (PMID 25280772, 30565266)
- [bisphenol A co-treated with the compound co-treated with Dibutyl Phthalate] affects the methylation of FOXP4 promoter (PMID 23359474)
- 4-vinyl-1-cyclohexene dioxide promotes the reaction [the compound results in increased expression of FSHB protein] (PMID 29969652)
- Baclofen inhibits the reaction [the compound results in increased expression of FSHB protein] (PMID 29774754)
- Muscimol inhibits the reaction [the compound results in increased expression of FSHB protein] (PMID 29774754)
- [cypermethrin co-treated with the compound] results in decreased expression of FSHR mRNA (PMID 24641848)
- [bisphenol A co-treated with the compound co-treated with Dibutyl Phthalate] affects the methylation of FUT9 promoter (PMID 23359474)
- [diethyl phthalate co-treated with the compound co-treated with Dibutyl Phthalate co-treated with diisononyl phthalate co-treated with diisobutyl phthalate co-treated with butylbenzyl phthalate] results in decreased expression of FXYD7 mRNA (PMID 31199487)
- [Dibutyl Phthalate co-treated with the compound co-treated with vinclozolin co-treated with prochloraz co-treated with procymidone co-treated with Linuron co-treated with epoxiconazole co-treated with Dichlorodiphenyl Dichloroethylene] results in increased expression of FYN mRNA (PMID 25607892)
- [the compound co-treated with Genistein] results in increased expression of FYN mRNA (PMID 32533902)
- Dietary Fats inhibits the reaction [[diethyl phthalate co-treated with the compound co-treated with Dibutyl Phthalate co-treated with diisononyl phthalate co-treated with diisobutyl phthalate co-treated with butylbenzyl phthalate] results in increased expression of FZD1 mRNA] (PMID 30599393)
- [diethyl phthalate co-treated with the compound co-treated with Dibutyl Phthalate co-treated with diisononyl phthalate co-treated with diisobutyl phthalate co-treated with butylbenzyl phthalate] results in increased expression of FZD1 mRNA (PMID 30599393)
- [the compound co-treated with Genistein] results in decreased expression of G6PC3 mRNA (PMID 32533902)
- [Dibutyl Phthalate co-treated with the compound co-treated with vinclozolin co-treated with prochloraz co-treated with procymidone co-treated with Linuron co-treated with epoxiconazole co-treated with Dichlorodiphenyl Dichloroethylene] results in decreased expression of GABRA4 mRNA (PMID 25607892)
- [Dibutyl Phthalate co-treated with the compound co-treated with vinclozolin co-treated with prochloraz co-treated with procymidone co-treated with Linuron co-treated with epoxiconazole co-treated with Dichlorodiphenyl Dichloroethylene] results in decreased expression of GABRB1 mRNA (PMID 25607892)
- [bisphenol A co-treated with the compound co-treated with Dibutyl Phthalate] affects the methylation of GADD45G promoter (PMID 23359474)
- [bisphenol A co-treated with the compound co-treated with Dibutyl Phthalate] affects the methylation of GATA6 promoter (PMID 23359474)
- [bisphenol A co-treated with the compound co-treated with Dibutyl Phthalate] affects the methylation of GDNF promoter (PMID 23359474)
- [Dibutyl Phthalate co-treated with the compound co-treated with vinclozolin co-treated with prochloraz co-treated with procymidone co-treated with Linuron co-treated with epoxiconazole co-treated with Dichlorodiphenyl Dichloroethylene] results in decreased expression of GDNF mRNA (PMID 25607892)
- [diethyl phthalate co-treated with the compound co-treated with Dibutyl Phthalate co-treated with diisononyl phthalate co-treated with diisobutyl phthalate co-treated with butylbenzyl phthalate] results in decreased expression of GFRA3 mRNA (PMID 31199487)
- [diethyl phthalate co-treated with the compound co-treated with Dibutyl Phthalate co-treated with diisononyl phthalate co-treated with diisobutyl phthalate co-treated with butylbenzyl phthalate] results in decreased expression of GFRA4 mRNA (PMID 31199487)
- [diethyl phthalate co-treated with the compound co-treated with Dibutyl Phthalate co-treated with diisononyl phthalate co-treated with diisobutyl phthalate co-treated with butylbenzyl phthalate] results in decreased expression of GGTA1 mRNA (PMID 31199487)
- [Genistein co-treated with the compound] results in decreased expression of GHRH mRNA (PMID 36674726)
- [Ascorbic Acid co-treated with Vitamin E] inhibits the reaction [the compound results in decreased expression of GJA1 protein] (PMID 29940330)
- [the compound co-treated with Genistein] results in increased expression of GJA1 mRNA (PMID 32533902)
- Genistein inhibits the reaction [the compound results in increased expression of GJA1 mRNA] (PMID 26316063)
- [the compound co-treated with Genistein] results in increased expression of GJB2 mRNA (PMID 25031359)
- [Dibutyl Phthalate co-treated with the compound co-treated with vinclozolin co-treated with prochloraz co-treated with procymidone co-treated with Linuron co-treated with epoxiconazole co-treated with Dichlorodiphenyl Dichloroethylene] results in decreased expression of GLS mRNA (PMID 25607892)
- [the compound co-treated with Genistein] results in increased expression of GNAI1 mRNA (PMID 32533902)
- [diethyl phthalate co-treated with the compound co-treated with Dibutyl Phthalate co-treated with diisononyl phthalate co-treated with diisobutyl phthalate co-treated with butylbenzyl phthalate] results in decreased expression of GNG2 mRNA (PMID 31199487)
- [bisphenol A co-treated with the compound co-treated with Dibutyl Phthalate] affects the methylation of GNG8 promoter (PMID 23359474)
- [BMS 754807 co-treated with the compound] results in decreased expression of GNRH1 mRNA (PMID 31212184)
- BMS 754807 inhibits the reaction [the compound results in increased expression of GNRH1 protein] (PMID 31212184)
- [Sirolimus co-treated with the compound] results in decreased expression of GNRH1 mRNA (PMID 31212184)
- Sirolimus inhibits the reaction [the compound results in increased expression of GNRH1 protein] (PMID 31212184)
- [diethyl phthalate co-treated with the compound co-treated with Dibutyl Phthalate co-treated with diisononyl phthalate co-treated with butylbenzyl phthalate] results in decreased expression of GPAM mRNA (PMID 31240115)
- [Genistein co-treated with the compound] results in increased expression of GPR34 mRNA (PMID 36674726)
- [bisphenol A co-treated with the compound co-treated with Dibutyl Phthalate] affects the methylation of GPRASP1 promoter (PMID 23359474)
- [the compound co-treated with bisphenol A co-treated with the compound] results in increased activity of GPT protein (PMID 31979393)
- [Ascorbic Acid co-treated with Vitamin E] inhibits the reaction [the compound results in increased expression of GPX1 protein] (PMID 29663635)
- Isoflavones inhibits the reaction [the compound results in decreased expression of GPX1 mRNA] (PMID 34197824)
- Isoflavones inhibits the reaction [the compound results in increased methylation of GPX1 promoter] (PMID 34197824)
- Plant Preparations inhibits the reaction [the compound results in decreased expression of GPX1 mRNA] (PMID 34197824)
- Plant Preparations inhibits the reaction [the compound results in increased methylation of GPX1 promoter] (PMID 34197824)
- [Dibutyl Phthalate co-treated with the compound co-treated with vinclozolin co-treated with prochloraz co-treated with procymidone co-treated with Linuron co-treated with epoxiconazole co-treated with Dichlorodiphenyl Dichloroethylene] results in decreased expression of GRIA2 mRNA (PMID 25607892)
- [Dibutyl Phthalate co-treated with the compound co-treated with vinclozolin co-treated with prochloraz co-treated with procymidone co-treated with Linuron co-treated with epoxiconazole co-treated with Dichlorodiphenyl Dichloroethylene] results in decreased expression of GRIA4 mRNA (PMID 25607892)
- [Dibutyl Phthalate co-treated with the compound co-treated with vinclozolin co-treated with prochloraz co-treated with procymidone co-treated with Linuron co-treated with epoxiconazole co-treated with Dichlorodiphenyl Dichloroethylene] results in increased expression of GRIK1 mRNA (PMID 25607892)
- [Dibutyl Phthalate co-treated with the compound co-treated with vinclozolin co-treated with prochloraz co-treated with procymidone co-treated with Linuron co-treated with epoxiconazole co-treated with Dichlorodiphenyl Dichloroethylene] results in decreased expression of GRIK2 mRNA (PMID 25607892)
- [Dibutyl Phthalate co-treated with the compound co-treated with vinclozolin co-treated with prochloraz co-treated with procymidone co-treated with Linuron co-treated with epoxiconazole co-treated with Dichlorodiphenyl Dichloroethylene] results in increased expression of GRIN1 mRNA (PMID 25607892)
- [Dibutyl Phthalate co-treated with the compound co-treated with vinclozolin co-treated with prochloraz co-treated with procymidone co-treated with Linuron co-treated with epoxiconazole co-treated with Dichlorodiphenyl Dichloroethylene] results in increased expression of GRIN2B mRNA (PMID 25607892)
- [Dibutyl Phthalate co-treated with the compound co-treated with vinclozolin co-treated with prochloraz co-treated with procymidone co-treated with Linuron co-treated with epoxiconazole co-treated with Dichlorodiphenyl Dichloroethylene] results in decreased expression of GRIP1 mRNA (PMID 25607892)
- [bisphenol A co-treated with the compound co-treated with Dibutyl Phthalate] affects the methylation of GRK6 promoter (PMID 23359474)
- the compound inhibits the reaction [INS1 protein results in increased phosphorylation of GSK3B protein] (PMID 28526321)
- MK 2206 inhibits the reaction [the compound results in increased phosphorylation of GSK3B protein] (PMID 29669060)
- [the compound co-treated with Genistein] results in decreased expression of GSN mRNA (PMID 25031359)
- Grape Seed Extract inhibits the reaction [the compound results in decreased activity of GSR protein] (PMID 26854921)
- Genistein inhibits the reaction [the compound results in increased expression of GSTA1 mRNA] (PMID 26316063)
- [diethyl phthalate co-treated with the compound co-treated with Dibutyl Phthalate co-treated with diisononyl phthalate co-treated with diisobutyl phthalate co-treated with butylbenzyl phthalate] results in decreased expression of GSTA3 mRNA (PMID 31199487)
- [bisphenol A co-treated with the compound co-treated with Dibutyl Phthalate] affects the methylation of H1F0 promoter (PMID 23359474)
- HDAC4 mutant form inhibits the reaction [the compound results in decreased expression of SP3 protein] (PMID 25068794)
- [bisphenol A co-treated with the compound co-treated with Diethylnitrosamine] results in increased expression of HDAC6 mRNA (PMID 36608567)
- [bisphenol A co-treated with the compound co-treated with Diethylnitrosamine] results in increased expression of HDAC6 protein (PMID 36608567)
- [bisphenol A co-treated with the compound] results in increased expression of HDAC6 protein (PMID 34910997)
- [the compound co-treated with bisphenol A co-treated with Diethylnitrosamine co-treated with Methylnitrosourea co-treated with diisopropanolnitrosamine] results in increased expression of HDAC6 mRNA (PMID 34186418)
- [the compound co-treated with bisphenol A co-treated with Diethylnitrosamine co-treated with Methylnitrosourea co-treated with diisopropanolnitrosamine] results in increased expression of HDAC6 protein (PMID 34186418)
- [the compound co-treated with Diethylnitrosamine co-treated with Methylnitrosourea co-treated with diisopropanolnitrosamine] results in increased expression of HDAC6 mRNA (PMID 34186418)
- [the compound co-treated with Diethylnitrosamine co-treated with Methylnitrosourea co-treated with diisopropanolnitrosamine] results in increased expression of HDAC6 protein (PMID 34186418)
- [Ascorbic Acid co-treated with Vitamin E] inhibits the reaction [the compound results in decreased expression of HES1 protein] (PMID 29663635)
- [Dibutyl Phthalate co-treated with the compound co-treated with vinclozolin co-treated with prochloraz co-treated with procymidone co-treated with Linuron co-treated with epoxiconazole co-treated with Dichlorodiphenyl Dichloroethylene] results in increased expression of HES6 mRNA (PMID 25607892)
- [bisphenol A co-treated with the compound co-treated with Dibutyl Phthalate] affects the methylation of HIGD2A promoter (PMID 23359474)
- [bisphenol A co-treated with the compound co-treated with Dibutyl Phthalate] affects the methylation of HIGD2AL1 promoter (PMID 23359474)
- [the compound co-treated with Genistein] results in decreased expression of HMGA2 mRNA (PMID 32533902)
- [Clofibrate co-treated with the compound] results in decreased expression of HMGCR mRNA (PMID 9207284)
- [Ascorbic Acid co-treated with Vitamin E] inhibits the reaction [the compound results in decreased expression of HMOX1 protein] (PMID 30320191)
- [Ascorbic Acid co-treated with Vitamin E] inhibits the reaction [the compound results in increased expression of HMOX1 protein] (PMID 29663635, 29940330)
- Curcumin promotes the reaction [the compound results in increased expression of HMOX1 mRNA] (PMID 26361869)
- Genistein inhibits the reaction [the compound results in decreased expression of HMOX1 mRNA] (PMID 29328408)
- Genistein inhibits the reaction [the compound results in decreased expression of HMOX1 protein] (PMID 29328408)
- Hesperidin inhibits the reaction [the compound results in decreased expression of HMOX1 protein] (PMID 32050098)
- [Quercetin co-treated with the compound] results in decreased expression of HMOX1 mRNA (PMID 35510228)
- Resveratrol promotes the reaction [the compound results in increased expression of HMOX1 mRNA] (PMID 26361869)
- the compound promotes the reaction [HNF1A protein binds to SLC2A2 promoter] (PMID 30597186)
- [bisphenol A co-treated with the compound co-treated with Dibutyl Phthalate] affects the methylation of HNRNPDL promoter (PMID 23359474)
- [bisphenol A co-treated with the compound co-treated with Dibutyl Phthalate] affects the methylation of HOXB3 promoter (PMID 23359474)
- [bisphenol A co-treated with the compound co-treated with Dibutyl Phthalate] affects the methylation of HOXB6 promoter (PMID 23359474)
- [diethyl phthalate co-treated with the compound co-treated with Dibutyl Phthalate co-treated with diisononyl phthalate co-treated with diisobutyl phthalate co-treated with butylbenzyl phthalate] results in decreased expression of HOXB8 mRNA (PMID 31199487)
- [diethyl phthalate co-treated with the compound co-treated with Dibutyl Phthalate co-treated with diisononyl phthalate co-treated with diisobutyl phthalate co-treated with butylbenzyl phthalate] results in decreased expression of HOXD3 mRNA (PMID 31199487)
- [Genistein co-treated with the compound] results in decreased expression of HSD17B1 mRNA (PMID 36674726)
- [Plant Extracts co-treated with the compound] results in decreased expression of HSD17B3 mRNA (PMID 29777495)
- taxifolin inhibits the reaction [the compound results in decreased expression of HSD17B3 protein] (PMID 36198370)
- [the compound co-treated with ethylene dimethanesulfonate] results in decreased expression of HSD3B1 mRNA (PMID 23064086)
- [the compound co-treated with Genistein] results in decreased expression of HSD3B1 mRNA (PMID 25031359)
- [the compound co-treated with Genistein] results in decreased expression of HSD3B1 protein (PMID 25031359)
- [diethyl phthalate co-treated with the compound co-treated with Dibutyl Phthalate co-treated with diisononyl phthalate co-treated with diisobutyl phthalate co-treated with butylbenzyl phthalate] results in increased expression of HSD3B1 mRNA (PMID 35762964)
- Hesperidin inhibits the reaction [the compound results in decreased expression of HSD3B1 protein] (PMID 32050098)
- taxifolin inhibits the reaction [the compound results in decreased expression of HSD3B1 mRNA] (PMID 36198370)
- taxifolin inhibits the reaction [the compound results in decreased expression of HSD3B1 protein] (PMID 36198370)
- [bisphenol A co-treated with the compound co-treated with Dibutyl Phthalate] affects the methylation of HSP90AB1 promoter (PMID 23359474)
- Curcumin promotes the reaction [the compound results in increased expression of HSP90AB1 mRNA] (PMID 26361869)
- Resveratrol promotes the reaction [the compound results in increased expression of HSP90AB1 mRNA] (PMID 26361869)
- [diethyl phthalate co-treated with the compound co-treated with Dibutyl Phthalate co-treated with diisononyl phthalate co-treated with diisobutyl phthalate co-treated with butylbenzyl phthalate] results in decreased expression of HSPA12A mRNA (PMID 31199487)
- Curcumin promotes the reaction [the compound results in increased expression of HSPA1A mRNA] (PMID 26361869)
- Resveratrol promotes the reaction [the compound results in increased expression of HSPA1A mRNA] (PMID 26361869)
- Curcumin promotes the reaction [the compound results in increased expression of HSPD1 mRNA] (PMID 26361869)
- Resveratrol promotes the reaction [the compound results in increased expression of HSPD1 mRNA] (PMID 26361869)
- [diethyl phthalate co-treated with the compound co-treated with Dibutyl Phthalate co-treated with diisononyl phthalate co-treated with diisobutyl phthalate co-treated with butylbenzyl phthalate] results in decreased expression of IDO2 mRNA (PMID 31199487)
- [the compound co-treated with Genistein] results in increased expression of IFNGR1 mRNA (PMID 32533902)
- BMS 754807 promotes the reaction [the compound results in increased expression of IGF1 mRNA] (PMID 31212184)
- BMS 754807 promotes the reaction [the compound results in increased expression of IGF1 protein] (PMID 31212184)
- Isoflavones inhibits the reaction [the compound results in decreased expression of IGF1 mRNA] (PMID 34197824)
- Isoflavones inhibits the reaction [the compound results in increased methylation of IGF1 promoter] (PMID 34197824)
- Plant Preparations inhibits the reaction [the compound results in decreased expression of IGF1 mRNA] (PMID 34197824)
- Plant Preparations inhibits the reaction [the compound results in increased methylation of IGF1 promoter] (PMID 34197824)
- Sirolimus promotes the reaction [the compound results in increased expression of IGF1 protein] (PMID 31212184)
- BMS 754807 inhibits the reaction [the compound results in increased expression of IGF1R mRNA] (PMID 31212184)
- BMS 754807 inhibits the reaction [the compound results in increased expression of IGF1R protein] (PMID 31212184)
- Sirolimus promotes the reaction [the compound results in increased expression of IGF1R protein] (PMID 31212184)
- [bisphenol A co-treated with the compound co-treated with Dibutyl Phthalate] affects the methylation of IGF2BP1 promoter (PMID 23359474)
- [Dibutyl Phthalate co-treated with the compound co-treated with vinclozolin co-treated with prochloraz co-treated with procymidone co-treated with Linuron co-treated with epoxiconazole co-treated with Dichlorodiphenyl Dichloroethylene] results in increased expression of IGF2R mRNA (PMID 25607892)
- [the compound co-treated with Genistein] results in increased expression of IL17RB mRNA (PMID 32533902)
- Aspirin inhibits the reaction [the compound results in increased expression of IL1B protein] (PMID 36988346)
- N-(N-(3,5-difluorophenacetyl)alanyl)phenylglycine tert-butyl ester inhibits the reaction [the compound results in increased expression of IL1B protein] (PMID 36988346)
- [Dibutyl Phthalate co-treated with the compound co-treated with vinclozolin co-treated with prochloraz co-treated with procymidone co-treated with Linuron co-treated with epoxiconazole co-treated with Dichlorodiphenyl Dichloroethylene] results in decreased expression of IL1RAPL1 mRNA (PMID 25607892)
- 4,6-dimorpholino-N-(4-nitrophenyl)-1,3,5-triazin-2-amine inhibits the reaction [the compound results in increased secretion of IL6 protein] (PMID 35460826)
- Verapamil inhibits the reaction [the compound results in increased secretion of IL6 protein] (PMID 35460826)
- [bisphenol A co-treated with the compound co-treated with Dibutyl Phthalate] affects the methylation of ING1 promoter (PMID 23359474)
- [cypermethrin co-treated with the compound] results in decreased expression of INHBB mRNA (PMID 24641848)
- the compound inhibits the reaction [Glucose results in increased secretion of INS protein] (PMID 25418486)
- [Ascorbic Acid co-treated with Vitamin E] inhibits the reaction [the compound results in decreased expression of INS1 protein] (PMID 21911000)
- the compound affects the expression of and results in decreased secretion of INS1 protein (PMID 21673306)
- the compound affects the reaction [INS1 protein affects the expression of LNPEP protein] (PMID 28526321)

Compound: Diethylhexyl Phthalate (MeSH D004051)
